Organism: Homo sapiens
Type: enzyme
EC: 2.7.11.1
Location: Golgi apparatus membrane; Peripheral membrane protein; Peripheral membrane protein; Endoplasmic reticulum membrane
General function: Involved in protein kinase activity
Specific function: Acts as a negative regulator of entry into mitosis (G2 to M transition) by phosphorylation of the CDK1 kinase specifically when CDK1 is complexed to cyclins. Mediates phosphorylation of CDK1 predominantly on 'Thr-14'. Also involved in Golgi fragmentation. May be involved in phosphorylation of CDK1 on 'Tyr-15' to a lesser degree, however tyrosine kinase activity is unclear and may be indirect. May be a downstream target of Notch signaling pathway during eye development
Domains: Pkinase (PF00069)

## Associated metabolites
Adenosine triphosphate; ADP

## Gene Ontology
Component: cell part; membrane
Function: protein kinase activity; protein serine/threonine kinase activity; atp binding; binding; catalytic activity; transferase activity; transferase activity, transferring phosphorus-containing groups; kinase activity; purine nucleoside binding; adenyl nucleotide binding; adenyl ribonucleotide binding; nucleoside binding
Process: phosphorus metabolic process; cell cycle; cellular process; cellular metabolic process; metabolic process; protein amino acid phosphorylation; phosphate metabolic process; phosphorylation

## References
PMID 18669648, PMID 18691976, PMID 17974005, PMID 15616553, PMID 17344846, PMID 17192257, PMID 16565220, PMID 9268380, PMID 9001210, PMID 9499405, PMID 10504341, PMID 10373560, PMID 12738781

Protein: Membrane-associated tyrosine- and threonine-specific cdc2-inhibitory kinase (gene PKMYT1, UniProt Q99640, HMDBP01378, locus 16p13.3); also called Myt1 kinase